RHEA:81443: a beta-D-Gal-(1<->1')-ceramide + H2O = an N-acyl-sphingoid base + D-galactose

Left side:
- a beta-D-Gal-(1<->1')-ceramide [β-galactosylceramide]: CHEBI:143593; formula C10H17NO8R2, charge 0; SMILES [1*]C(=O)N[C@@H](CO[C@@H]1O[C@H](CO)[C@H](O)[C@H](O)[C@H]1O)[C@@H]([2*])O
- H2O [water]: CHEBI:15377; formula H2O, charge 0; SMILES O
Right side:
- an N-acyl-sphingoid base [N-acylsphingoid]: CHEBI:83273; formula C4H7NO3R2, charge 0; SMILES [1*][C@@H](O)[C@H](CO)NC([2*])=O
- D-galactose [D-galactopyranose]: CHEBI:4139; formula C6H12O6, charge 0; SMILES OC[C@H]1OC(O)[C@H](O)[C@@H](O)[C@H]1O
Reaction SMILES (left to right): [1*]C(=O)N[C@@H](CO[C@@H]1O[C@H](CO)[C@H](O)[C@H](O)[C@H]1O)[C@@H]([2*])O.[H]O[H]>>[1*][C@@H](O)[C@H](CO)NC([2*])=O.OC[C@H]1OC(O)[C@H](O)[C@@H](O)[C@H]1O
Status: approved, chemically balanced.
Comment: Parent reaction
General form of 1 reaction(s):
- a beta-D-galactosyl-(1<->1')-N-acylsphing-4-enine + H2O = D-galactose + an N-acylsphing-4-enine (RHEA:14297)

Enzymes curated in Swiss-Prot (9 proteins, 9 organisms):
- Canis lupus familiaris (Dog) (Canis familiaris): GALC, Galactocerebrosidase (P54804; physiological direction left-to-right; experimental; PMID:8661004)
- Homo sapiens (Human): GALC, Galactocerebrosidase (P54803; physiological direction left-to-right; experimental; PMID:8281145, PMID:8399327)
- Macaca mulatta (Rhesus macaque): GALC, Galactocerebrosidase (O02791; physiological direction left-to-right; experimental; PMID:9192853)
- Mus musculus (Mouse): Galc, Galactocerebrosidase (P54818; physiological direction left-to-right; experimental; PMID:8769874)
- Caenorhabditis elegans: C29E4.10, Putative galactocerebrosidase (Q95QT2; physiological direction left-to-right; curator inference)
- Danio rerio (Zebrafish) (Brachydanio rerio): galc, Galactocerebrosidase (Q5SNX7; physiological direction left-to-right; by similarity)
- Salmo salar (Atlantic salmon): galc, Galactocerebrosidase (B5X3C1; physiological direction left-to-right; by similarity)
- Xenopus laevis (African clawed frog): galc, Galactocerebrosidase (Q498K0; physiological direction left-to-right; by similarity)
- Xenopus tropicalis (Western clawed frog) (Silurana tropicalis): galc, Galactocerebrosidase (Q0VA39; physiological direction left-to-right; by similarity)
